2-deoxy-D-ribose 1-phosphate degradation in Rhizobium meliloti (strain 1021) (Ensifer meliloti) (Sinorhizobium meliloti)

Class: Carbohydrate degradation

Sub-pathway: D-glyceraldehyde 3-phosphate and acetaldehyde from 2-deoxy-alpha-D-ribose 1-phosphate
Step 1 of 2: Phosphopentomutase, gene deoB (R00133), UniProt Q92T47, EC 5.4.2.7
  2-deoxy-alpha-D-ribose 1-phosphate = 2-deoxy-D-ribose 5-phosphate [RHEA:27658]
  alpha-D-ribose 1-phosphate = D-ribose 5-phosphate [RHEA:18793]
  Cofactors: Mn(2+)
  Location: Cytoplasm
  Function: Isomerase that catalyzes the conversion of deoxy-ribose 1-phosphate (dRib-1-P) and ribose 1-phosphate (Rib-1-P) to deoxy-ribose 5-phosphate (dRib-5-P) and ribose 5-phosphate (Rib-5-P), respectively.
  Evidence for the pathway: by sequence model
Step 2 of 2: Deoxyribose-phosphate aldolase, gene deoC (R02560), UniProt Q92MQ3, EC 4.1.2.4
  2-deoxy-D-ribose 5-phosphate = D-glyceraldehyde 3-phosphate + acetaldehyde [RHEA:12821]
  Location: Cytoplasm
  Evidence for the pathway: by sequence model
